MNXR191656: 1-acylglycerol-3-phosphate O-acyltransferase

Reaction: PA(14:0/16:1(9Z)) + CoA = (9Z)-hexadecenoyl-CoA + 1-tetradecanoyl-sn-glycerol 3-phosphate + 2 H(+)
Mass and charge balanced.
EC numbers: 2.3.1.51 (1-acylglycerol-3-phosphate O-acyltransferase)

The same reaction in each source database:
- MetaCyc RXN-17019: palmitoleoyl-CoA + 1-myristoyl-sn-glycerol 3-phosphate => 1-myristoyl-2-palmitoleoyl-sn-glycerol 3-phosphate + coenzyme A
- ModelSEED rxn45173: 1-tetradecanoyl-sn-glycerol 3-phosphate + 16:1-delta9-CoA = CoA + 1-myristoyl-2-palmitoleoyl phosphatidate
